baculoviral IAP repeat-containing protein 7/8
KEGG ortholog K16061
Symbol: BIRC7_8

Pathways:
- Ubiquitin mediated proteolysis (map04120)
- Apoptosis - multiple species (map04215)
- Toxoplasmosis (map05145)
- Pathways in cancer (map05200)
- Small cell lung cancer (map05222)

Functional classification:
- KEGG Orthology (KO) > Brite Hierarchies > Protein families: metabolism > Peptidases and inhibitors
- KEGG Orthology (KO) > Brite Hierarchies > Protein families: genetic information processing > Ubiquitin system
- Peptidases and inhibitors > Peptidase inhibitors > Family I32: IAP family
- Ubiquitin system > Ubiquitin ligases (E3) > Single Ring-finger type E3 > Other single Ring-finger type E3

Genes in model organisms:
- Homo sapiens (human): BIRC8, BIRC7
- Mus musculus (house mouse): Birc7
- Drosophila melanogaster (fruit fly): Diap1
- Rattus norvegicus (rat): Birc7
- Danio rerio (zebrafish): birc7

Cross-references:
- GO: 0043027

References:
- Hay BA et al. Drosophila homologs of baculovirus inhibitor of apoptosis proteins function to block cell death. Cell 83:1253-62 (1995) PMID:8548811
- Wei Y et al. Inhibitor of apoptosis proteins and apoptosis. Acta Biochim Biophys Sin (Shanghai) 40:278-88 (2008) doi:10.1111/j.1745-7270.2008.00407.x
- Dubrez-Daloz L et al. IAPs: more than just inhibitors of apoptosis proteins. Cell Cycle 7:1036-46 (2008) doi:10.4161/cc.7.8.5783
